Organism: Homo sapiens
Source: CORUM
Cell line: HEK293 cells
Purification: anti tag coimmunoprecipitation
Reference: PMID 16636067

Subunits (4):
- NOX1 (NADPH oxidase 1): NADPH oxidase 1
- NOXA1 (NADPH oxidase activator 1): NADPH oxidase activator 1
- NOXO1 (NADPH oxidase organizer 1): NADPH oxidase organizer 1
- RAC1 (Rac family small GTPase 1): Ras-related C3 botulinum toxin substrate 1

Complex: NOX1-NOXA1-NOXO1-RAC1 complex
In reconstitution studies using transfected cells, co-expression of NOX1, NOXO1, and NOXA1 results in the production of relatively high levels of reactive oxygen.
Functions: reactive oxygen species biosynthetic process
